MNXR203481: reaction in the MetaNetX namespace

Reaction: an N-acylsphing-4-enine + 1,2-di-(9Z-octadecenoyl)-sn-glycero-3-phosphoethanolamine = an N-acylsphing-4-enine 1-phosphoethanolamine + 1,2-di-(9Z-octadecenoyl)-sn-glycerol
Not balanced or not checked.

The same reaction in each source database:
- Rhea 81999: 1,2-di-(9Z-octadecenoyl)-sn-glycero-3-phosphoethanolamine + an N-acylsphing-4-enine = an N-acylsphing-4-enine 1-phosphoethanolamine + 1,2-di-(9Z-octadecenoyl)-sn-glycerol
